phosphoglycan alpha-1,2-arabinopyranosyltransferase
KEGG ortholog K13674
Symbol: SCA
EC: 2.4.2.-

[Functional classification]
  KEGG Orthology (KO) > Brite Hierarchies > Protein families: metabolism > Glycosyltransferases
  Glycosyltransferases > GPI-anchor biosynthesis > Lipophosphoglycan

[Cross-references]
  CAZy: GT79

[References]
  Dobson DE et al. Identification of genes encoding arabinosyltransferases (SCA) mediating developmental modifications of lipophosphoglycan required for sand fly transmission of leishmania major. J Biol Chem 278:28840-8 (2003) doi:10.1074/jbc.M302728200
  Goswami M et al. Demonstration by heterologous expression that the Leishmania SCA1 gene encodes an arabinopyranosyltransferase. Glycobiology 16:230-6 (2006) doi:10.1093/glycob/cwj054
